Nlrp3: innate immunity interactions
Curated in InnateDB. Organism: Mus musculus.

Casp1 interacts with Nlrp3 (physical association). anti bait coimmunoprecipitation, blood, PMID 23994575
Complex of 3 interactors (physical association). anti bait coimmunoprecipitation, peritoneal macrophage, peritoneum, PMID 23942110; anti tag coimmunoprecipitation, epithelial cell, kidney cell line, PMID 23942110
Complex of 4 interactors (physical association). anti bait coimmunoprecipitation, peritoneal macrophage, peritoneum, PMID 23942110
Lrrfip2 interacts with Nlrp3 (physical association). anti tag coimmunoprecipitation, epithelial cell, kidney cell line, PMID 23942110
Mavs interacts with Nlrp3 (physical association). anti bait coimmunoprecipitation, dendritic cell, bone marrow, PMID 23582325
Mfn2 interacts with Nlrp3 (physical association). anti bait coimmunoprecipitation, bone marrow-derived macrophage, PMID 24127597
Nlrp3 interacts with Cflar (physical association). anti bait coimmunoprecipitation, macrophage, bone marrow, PMID 24270411
Nlrp3 interacts with Irf8 (physical association; Nlrp3 dna). chromatin immunoprecipitation array, macrophage, ascites, PMID 21731497
Nlrp3 interacts with Mfn1 (physical association). anti bait coimmunoprecipitation, bone marrow-derived macrophage, PMID 24127597
Nlrp3 physically interacts with Pycard (physical interaction). coimmunoprecipitation, osteoblast, osteoblast, PMID 17907925
Pycard interacts with Nlrp3 (physical association). anti bait coimmunoprecipitation, blood, PMID 23994575; proximity ligation assay, peritoneal macrophage, peritoneal macrophage, PMID 24185614; anti bait coimmunoprecipitation, PMID 23143333; anti bait coimmunoprecipitation, macrophage, bone marrow, PMID 26416893
Sqstm1 interacts with Nlrp3 (physical association). coimmunoprecipitation, fibroblast, adipose tissue, PMID 24374573
Txnip interacts with Nlrp3 (physical association). anti bait coimmunoprecipitation, blood, PMID 23994575